Pathway figure: Proposed regulatory links between the SAPK and the cell integrity pathways by protein phosphatases (shaded figures) during growth and osmostress
Paper: Stress-activated Protein Kinase-mediated Down-Regulation of the Cell Integrity Pathway Mitogen-activated Protein Kinase Pmk1p by Protein Phosphatases. Marisa Madrid, et al. Mol Biol Cell. 2007 Nov;18(11):4405-4419. PMC2043569, Figure 10
Possible Homo sapiens genes, matched automatically to the figure's text: MAP2K3, MAP2K6, MAPK12, MAPK13, MAPK8, MAP2K4, MAPK10, MAP2K7, TF, MAPK14, MAPK1, MAPK9, MAPK11, THRB, MAPK3, THRA, PTHLH, MAP2K5

Caption: Proposed regulatory links between the SAPK and the cell integrity pathways by protein phosphatases (shaded figures) during growth and osmostress. Pyp1p, Pyp2p, and Ptc1p protein phosphatases are negative regulators of MAPK Sty1p and MAPK Pmk1 activities, whereas Pmp1 only dephosphorylates MAPK Pmk1p (⊥, inhibition). The expression/synthesis of the shared phosphatases is in turn under Sty1p/Atf1p-dependent and Sty1p/Atf1p-independent (X-dependent) regulation. The size of the discontinuous arrows indicates the relative transcriptional reliance. The question mark shows that the corresponding transcription factor is unknown. For more details on abbreviations and symbols, see .
